Organisms with evidence: Artemisia annua, Barnadesia spinosa, Cichorium intybus, Helianthus annuus, Lactuca sativa, Pogostemon cablin, Solidago canadensis, Tanacetum parthenium
Source: MetaCyc

Reactions in order:
1. (2E,6E)-farnesyl diphosphate => (+)-germacrene A + diphosphate (EC 4.2.3.23)
   enzyme: germacrene A synthase [Artemisia annua], encoded by GAS (Q1PDD2)
   enzyme: germacrene A synthase [Tanacetum parthenium], encoded by GAS (F8UL80)
   enzyme: δ-guaiene synthase [Aquilaria crassna], encoded by C3 (D0VMR7), C2 (D0VMR6)
   enzyme: germacrene A synthase [Lactuca sativa], encoded by LTC1 (Q8S3A6), LTC2 (Q8S3A5); cofactors: Mg2+
   enzyme: germacrene A synthase [Pogostemon cablin], encoded by PatTpsCF2 (Q49SP5)
   enzyme: germacrene A synthase [Cichorium intybus], encoded by CiGASsh (Q8LSC2), CiGASlo (Q8LSC3)
   enzyme: germacrene A synthase [Lactuca sativa], encoded by LTC1 (Q8S3A6), LTC2 (Q8S3A5)
   enzyme: δ-selinene synthase [Abies grandis], encoded by f-δsel1 (O64404)
   enzyme: germacrene A synthase [Abies grandis], encoded by f-δsel1 (O64404)
2. (+)-germacrene A + oxygen + a reduced [NADPH-hemoprotein reductase] => germacra-1(10),4,11(13)-trien-12-ol + H2O + an oxidized [NADPH-hemoprotein reductase]
   enzyme: germacrene A hydroxylase, gene not recorded; cofactors: NADPH
   enzyme: germacrene A oxidase [Barnadesia spinosa], encoded by GAO1 (D5JBX1)
   enzyme: germacrene A oxidase [Cichorium intybus], encoded by GAO1 (D5JBW8)
   enzyme: germacrene A oxidase, gene not recorded (protein germacrene A dehydrogenase)
   enzyme: germacrene A oxidase [Lactuca sativa], encoded by GAO1 (D5J9U8)
   enzyme: germacrene A hydroxylase [Tanacetum parthenium], encoded by GAO
3. germacra-1(10),4,11(13)-trien-12-ol + a reduced [NADPH-hemoprotein reductase] + oxygen => germacra-1(10),4,11(13)-trien-12-al + an oxidized [NADPH-hemoprotein reductase] + 2 H2O
   enzyme: germacrene A oxidase, gene not recorded (protein germacrene A dehydrogenase)
   enzyme: germacrene A oxidase [Lactuca sativa], encoded by GAO1 (D5J9U8)
   enzyme: germacrene A oxidase [Cichorium intybus], encoded by GAO1 (D5JBW8)
   enzyme: germacra-1(10),4,11(13)-trien-12-ol dehydrogenase, gene not recorded (protein sesquiterpene dehydrogenase); cofactors: NADP+
   enzyme: germacrene A oxidase [Barnadesia spinosa], encoded by GAO1 (D5JBX1)
   enzyme: germacrene A alcohol dehydrogenase [Tanacetum parthenium], encoded by GAO
4. germacra-1(10),4,11(13)-trien-12-al + oxygen + a reduced [NADPH-hemoprotein reductase] => germacra-1(10),4,11(13)-trien-12-oate + an oxidized [NADPH-hemoprotein reductase] + H2O + H+
   enzyme: germacrene A oxidase [Lactuca sativa], encoded by GAO1 (D5J9U8)
   enzyme: NADPH:germacrene acid oxidoreductase, gene not recorded (protein sesquiterpene dehydrogenase); cofactors: NADP+
   enzyme: germacrene A oxidase [Cichorium intybus], encoded by GAO1 (D5JBW8)
   enzyme: germacrene A oxidase, gene not recorded (protein germacrene A dehydrogenase)
   enzyme: germacrene A oxidase [Barnadesia spinosa], encoded by GAO1 (D5JBX1)
   enzyme: germacrene A alcohol dehydrogenase [Tanacetum parthenium], encoded by GAO
5. germacra-1(10),4,11(13)-trien-12-oate + a reduced [NADPH-hemoprotein reductase] + oxygen => 6α-hydroxy-germacra-1(10),4,11(13)-trien-12-oate + an oxidized [NADPH-hemoprotein reductase] + H2O
   enzyme: germacrene A acid 6-hydroxylase [Tanacetum parthenium], encoded by COS
   enzyme: germacrene A acid 6-hydroxylase [Lactuca sativa], encoded by CYP71BL2 (F8S1I0)
6. 6α-hydroxy-germacra-1(10),4,11(13)-trien-12-oate + H+ => (+)-costunolide (12,6α) + H2O (spontaneous)
   enzyme: enzyme [Tanacetum parthenium], encoded by COS
   enzyme: Costunolide synthase [Lactuca sativa], encoded by CYP71BL2 (F8S1I0)
7. germacra-1(10),4,11(13)-trien-12-oate + a reduced [NADPH-hemoprotein reductase] + oxygen => 8α-hydroxy-germacra-1(10),4,11(13)-trien-12-oate + an oxidized [NADPH-hemoprotein reductase] + H2O
   no enzyme is linked to this step in the database
   follows step 4
8. 8α-hydroxy-germacra-1(10),4,11(13)-trien-12-oate + H+ => 8-epi-inunolide + H2O (spontaneous)
9. germacra-1(10),4,11(13)-trien-12-oate + a reduced [NADPH-hemoprotein reductase] + oxygen => 8β-hydroxy-germacra-1(10),4,11(13)-trien-12-oate + an oxidized [NADPH-hemoprotein reductase] + H2O (EC 1.14.14.168)
   enzyme: germacrene A acid 8β-hydroxylase [Helianthus annuus], encoded by CYP71BL1 (F8S1H3)
   follows step 4
10. 8β-hydroxy-germacra-1(10),4,11(13)-trien-12-oate + H+ => inunolide + H2O
   no enzyme is linked to this step in the database

Genes (14): GAS, C3, LTC1, PatTpsCF2, CiGASsh, CiGASlo, LTC2, f-δsel1, C2, GAO1, GAO, COS, CYP71BL2, CYP71BL1

Pathway name: costunolide biosynthesis

Identifier: PWY-6540
Pathway class: Sesquiterpene Lactone Biosynthesis
Expected taxonomic range: Viridiplantae; cellular organisms
Expected taxonomic range: Viridiplantae; cellular organisms
References: PMID 11299372, 12011356, 21515683, 20351109, 12127586

Summary:
Wild chicory ( Cichorium intybus) is a blue-flowered composite plant that has spread all over the world from the Mediterranean and east Asia. Since the seventeenth century it has been cultivated (var sativum) for its bitter roots that were roasted and used in hot coffee-like beverages. Although the use of these roots was displaced by genuine coffee from Coffea arabica, sprouts of the plant that are grown in the dark became popular as a vegetable (Belgian endive) halfway through the nineteenth century, and are widely used in Mediterranean cuisine.

Chicory roots contain a number of bitter-tasting compounds called sesquiterpene lactones that are postulated to originate from a common germacranolide, (+)-costunolide. Sesquiterpenoid lactones are a major class of plant secondary metabolites mainly found in Asteraceae. The sesquiterpene lactones in chicory act as antifeedants towards insects and also suspected to act as antifungal and antibacterial agents [Franssen05]. Several thousand sesquiterpenoid lactones are known, all of them contain either guaiane, eudesmane, or a germacrane structure of which (+)-costunolide is structurally the simplest and is generally accepted as the parent compound of guaianolides, eudesmanolides, or germacranolides [PMID 12011356].

Most of the enzymatic steps of costunolide biosynthesis have been experimentally proven [PMID 11299372, 12011356]. In Chicory the most abundant lactones are guaianolides called lactucin and lactucopicrin. The biosynthesis of lactucin is suggested to occur via the (+)-costunolide pathway [Franssen05]. The costunolide synthase in Lactuca sativa was shown to produce 6α-hydroxy-germacra-1(10),4,11(13)-trien-12-oate from germacra-1(10),4,11(13)-trien-12-oate which is then non-enzymatically converted to (+)-costunolide. The homolog identified in Helianthus annuus catalyzes the 8β-hydroxylation of germacra-1(10),4,11(13)-trien-12-oate which yielded the corresponding 8β-hydroxy-germacra-1(10),4,11(13)-trien-12-oate. It remains to be shown if this compound can be further metabolized to (+)-costunolide catalyzed by a yet unknown costunolide synthase or if 8β-hydroxy-germacra-1(10),4,11(13)-trien-12-oate represents the entrance compound into sesquiterpene lactones (STLs) other than (+)-costunolide [PMID 21515683].

Three of the steps of this pathway are catalyzed by the same enzyme namely, germacrene A oxidase (GAO1). The pathway is evolutionarily conserved in the three main subfamilies of Asteraceae as well as the basal phylogenetic species; Barnadesia spinosa. The authors also demonstrated the capacity of GAO1 enzymes to catalyze the non-natural substrate amphordiene to artemisinic acid. The amorphodiene oxidase enzyme showed little activity towards the oxidation of germacrene A, indicating that the ancestral GAO1 retained catalytic plasticity, whereas the diverged AMO1 had lost that capacity [PMID 20351109].
